kcnab2b (ZFIN:ZDB-GENE-080219-36)
Organism: Danio rerio
Type: Gene Ontology causal activity model

Annotated activities:
- kcnab2b acts causally upstream of or within regulation of transmission of nerve impulse [mutant phenotype: PMID 24335214]
- kcnab2b acts causally upstream of or within regulation of action potential [mutant phenotype: PMID 24335214]